2-Iodo-6-methoxyphenol
KEGG compound C12251

Properties
  Formula: C7H7IO2
  Exact mass: 249.9491
  Mol weight: 250.0338

Cross-references
  PubChem: 14396
  ChEBI: 31084
  NIKKAJI: J1.218.776I
